Equation: a di-trans,poly-cis-dolichol + a 1,2-diacyl-sn-glycero-3-phosphocholine = an acyl-di-trans,poly-cis-dolichol + a 1-acyl-sn-glycero-3-phosphocholine
Left side:
- a di-trans,poly-cis-dolichol: POLYMER:19495; formula C20H36O(C5H8)n-1, charge (0)(0)n-1; polymer of CHEBI:16091
- a 1,2-diacyl-sn-glycero-3-phosphocholine [1,2-diacyl-sn-glycero-3-phosphocholine]: CHEBI:57643; formula C10H18NO8PR2, charge 0; SMILES [1*]C(=O)OC[C@H](COP(=O)([O-])OCC[N+](C)(C)C)OC([2*])=O
Right side:
- an acyl-di-trans,poly-cis-dolichol: POLYMER:19499; formula C21H35O2R(C5H8)n-1, charge (0)(0)n-1; polymer of CHEBI:16030
- a 1-acyl-sn-glycero-3-phosphocholine [1-O-acyl-sn-glycero-3-phosphocholine]: CHEBI:58168; formula C9H19NO7PR, charge 0; SMILES [1*]C(=O)OC[C@@H](O)COP(=O)([O-])OCC[N+](C)(C)C
Status: approved, chemically balanced.

Literature: PMID:4095, PMID:506613

Enzyme classification: EC 2.3.1.83, phosphatidylcholine--dolichol O-acyltransferase
Gene Ontology function: GO:0047199 phosphatidylcholine-dolichol O-acyltransferase activity
Cross-references: MetaCyc 2.3.1.83-RXN; KEGG R04227
Rhea entry RHEA:19285.
